Organism: Acinetobacter baumannii (strain AYE)

Member: Serine hydroxymethyltransferase, gene glyA (ABAYE1171), UniProt B0VBB3, EC 2.1.2.1
  (6R)-5,10-methylene-5,6,7,8-tetrahydrofolate + glycine + H2O = (6S)-5,6,7,8-tetrahydrofolate + L-serine [RHEA:15481]
  Cofactors: pyridoxal 5'-phosphate
  Location: Cytoplasm
  Evidence for the pathway: by sequence model

Pathway: tetrahydrofolate interconversion (one-carbon metabolism) in Acinetobacter baumannii (strain AYE).
